EC 1.2.1.98: 2-hydroxy-2-methylpropanal dehydrogenase (BRENDA)
Reaction: 2-hydroxy-2-methylpropanal + NAD+ + H2O = 2-hydroxy-2-methylpropanoate + NADH + H+
Class: Oxidoreductases > Acting on the aldehyde or oxo group of donors > With NAD+ or NADP+ as acceptor
Synonyms: hydroxyisobutyraldehyde dehydrogenase, mpdC
MetaCyc pathways: 2-methylpropene degradation; methyl tert-butyl ether degradation